SynGO synapse annotation of Icam5
Organism: Mus musculus
Type: Gene Ontology causal activity model
Rationale: Figure 2. immunoperoxidase labeling of ICAM-5 in WT P14 and P28 mouse visual cortex shows localization to dendritic spines and putative filopodia, as well as dendrites and (to a lesser extend) glia. Figure 3. "The immunogold reactivity for ICAM-5 also showed the expected distribution in neuronal cell bodies, dendrites, dendritic protrusions and glial profiles, including Iba-1 labeled microglial elements (Figure 3A-D). As the immunogold labeling affords a precise localization, this analysis also revealed that ICAM-5 predominantly localizes to the plasma membrane of neuronal and glial profiles". Experimental description: "Figure 2. ICAM-5 Labeling in WT P14 and P28 mouse visual cortex" Table 1, antibody for ICAM-5; Intercellular adhesion molecule 5; Polyclonal antibody; Antiserum produced in rabbit, corresponding to the peptide sequence: AEGGAETPGT AESPADGEVF AIQLTSS which pertains to the last 17 amino acids in the C-terminus of mouse telencephalon. Gift from Dr. Yoshihara; Brain Science Institute/Institute of Physical and Chemical Research (Wako City, Japan) Yoshihara et. al., Neuron, 12(3), 541 (1994).

Annotated activities:
1. activity of Icam5 [PMID 23897576]
   occurs in: postsynapse (part of cerebral cortex) [PMID 23897576]

Gene products: Icam5